Possible Homo sapiens genes, matched automatically to the figure's text: FAS, C5, C6, C9

Caption: Sketches for DCA synthetic pathways. (A) ω‐Oxidation, the ω‐oxidation reactions converting the methyl group to a carboxylic group at the ω‐position of carboxylic acids , , , FAS, fatty acid synthase; (B) AMV pathway, aminovalerate pathway started from l‐lysine to yield glutarate , , , , 2‐KG, α‐ketoglutarate, L‐Glu, l‐glutamate; (C) C+1 elongation, the C1 elongation pathway started from α‐ketoglutarate (AKG) to yield α‐ketoadipate (AKA) or α‐ketopimelate (AKP) , ; α‐Keto decarboxylation and oxidation, the α‐ketoacid decarboxylation pathway started from AKA or AKP to yield glutarate or adipate , ; (D), α‐Keto reduction, the α‐ketoacid reduction pathway started from AKG to yield glutarate ; (E) Reversal β‐oxidation, the reversal β‐oxidation pathway started from the condensation of acetyl‐CoA and acyl‐CoA (C = n) to yield free fatty acid (C = n+2) , , , , , ; (F) PKSs, engineered polyketide synthase (PKS)‐based pathway started from the condensation of succinyl‐CoA and malonyl‐CoA to yield adipate ; (G) Biotin‐fatty acid pathway, the engineered biotin synthetic pathway by removing the activity for biotin synthesis (BioH) and overexpression of specific thioesterase to yield odd‐chain DCAs , SAM, S‐adenosyl‐l‐methionine, SAH, S‐adenosylhomocysteine; Muconic acid pathway, a extended muconic acid biosynthetic pathway converting cis, cis‐muconic acid into adipate ,
Paper: Advances in bio‐based production of dicarboxylic acids longer than C4. Jia‐Le Yu, et al. Eng Life Sci. 2018 Sep;18(9):668-681. PMC6999456, F2
Pathway figure: Sketches for DCA synthetic pathways
